Relations of Homo sapiens 3',5'-cyclic GMP(1-) in HumanCyc, through Pathway Commons
These relations were computed from reaction records, so a cited paper may support only one of the underlying steps.

3',5'-cyclic GMP(1-) is produced from GTP(4-) [PMID 1352257, 7601467, 7761400, 7777544, 7954658, 8838319 and 8 more].
3',5'-cyclic GMP(1-) is used to produce guanosine 5'-monophosphate(2-) [PMID 8786098, 8884271, 9210593, 9419816, 9624146, 9716380 and 10 more].